Coenzyme A biosynthesis in Janthinobacterium sp. (strain Marseille) (Minibacterium massiliensis)

Class: Cofactor biosynthesis

Sub-pathway: CoA from (R)-pantothenate
Step 1 of 5: Type III pantothenate kinase, gene coaX (mma_3239), UniProt A6T332, EC 2.7.1.33
  (R)-pantothenate + ATP = (R)-4'-phosphopantothenate + ADP + H(+) [RHEA:16373]
  Cofactors: NH4(+), K(+)
  Location: Cytoplasm
  Evidence for the pathway: by sequence model
Step 4 of 5: Phosphopantetheine adenylyltransferase, gene coaD (mma_3135), UniProt A6T2S8, EC 2.7.7.3
  (R)-4'-phosphopantetheine + ATP + H(+) = 3'-dephospho-CoA + diphosphate [RHEA:19801]
  Cofactors: Mg(2+)
  Location: Cytoplasm
  Evidence for the pathway: by sequence model
